YNCJ0008W (SGD:S000006702)
GO-CAM causal activity model. Organism: Saccharomyces cerevisiae S288C.

Annotated activities:
- YNCJ0008W acts in translational elongation [curator inference: PMID 9023104]
- YNCJ0008W has triplet codon-amino acid adaptor activity [match to sequence model: PMID 9023104]
Other statements:
- YNCJ0008W (located in cytosol) [curator inference: PMID 9023104]